Tamoxifen (part 1 of 2)
Rattus norvegicus, Comparative Toxicogenomics Database, MeSH D013629

Tamoxifen results in increased expression of mRNA:
- Aldoa, Atf4, Atp5f1b, Atp5mc1, C3, Cct7, Cd24, Ckb, Cnot4, Cycs, Dynll1, Eif1, Eif2s2, Fos, Glrx3, Hnrnpab, Hnrnpu, Hsp90aa1, Hspa5, Hspd1, Hspe1, Igf1, Krt13, Krt8, Ldha, Ly6e, Manf, Pgk1, Psma5, Psmb5, Ran, Serpinh1, Slc25a4, Slc25a5, Tubb4b, Txn1 (PMID 19400957)
- Mir106a, Mir15a, Mir16-2, Mir17, MIR18, Mir193a, MIR199B, Mir20a, Mir20b, Mir25, Mir324, Mir345, Mir34a, Mir362, Mir365b, Mir375, MIR424, Mir92a1, Mir93 (PMID 17343880)
- Acaa1a, Acat1, Acot1, Ces2, Ehhadh, Fasn, Irs3, Scd (PMID 17630414)
- Apex1, Ccnb1, Ccnd1, Cdk1, Myc, Pcna, Xpa (PMID 12841865)
- Abcc3, G6pd, Gstp1, Hmox1, Slc2a3, Txnrd1 (PMID 19224547)
- Gsta3, Sult2a2, Ugt2b1 (PMID 8706011)
- Maoa, Maob (PMID 28463726)
- Slc1a3, Tgfb1 (PMID 19453300)
- Abcb11 (PMID 12135489)
- Abcc2 (PMID 27765674)
- Cat (PMID 15696052)
- Cyp2b2 (PMID 9744569)
- Dmbt1 (PMID 15564322)
- Esr2 (PMID 12834913)
- Pdyn (PMID 7895668)
- Pgr (PMID 19460436)
- Por (PMID 15089088)
- Sdc3 (PMID 11024013)
- Tg (PMID 23238275)
- Tmprss2 (PMID 32808185)

Tamoxifen results in decreased expression of mRNA:
- Abcb11, Acox2, Apob, Cyp1a1, Cyp4a1, Cyp7a1, Fabp1, Pklr, Scd, Slc2a5, Top2a (PMID 19224547)
- Mir152, Mir191, Mir192, Mir195, Mir203, Mir22, Mir27a, Mir28, Mir350, Mir361, Mir378 (PMID 17343880)
- App, Ca2, Ca3, Cox7b, Cst3, Dcn, Hba-a1, Itm2b, Mgp, Selenop (PMID 19400957)
- Acat1, Cyp2t1, Fabp2, Fads2, Fasn, Igfbp2 (PMID 17630414)
- Abcc4, Nr1h4, Nr1i2, Slc10a1, Slco1a1 (PMID 27765674)
- Ccnd1, Ccne1, Pcna (PMID 12602925)
- Dbh, Th, THP2 (PMID 28463726)
- Gsta1, Gsta2, Sult2a2 (PMID 8706011)
- Mag, Omg, Rtn4 (PMID 19457130)
- Fshb, Kiss1 (PMID 27395752)
- Fads1 (PMID 28138993)

Tamoxifen results in decreased expression of protein:
- Bcl2, E2f1, Notch1, Rb1 (PMID 17343880)
- Polb, Rad51, Xrcc6 (PMID 17219426)
- Alb, Pth (PMID 16837906)
- Ccnd1, Ccne1 (PMID 12602925)
- Dbh, Th (PMID 28463726)
- Gsta1, Gsta2 (PMID 8706011)
- Cat (PMID 21966433)
- Il1b (PMID 19457130)

Tamoxifen results in increased expression of protein:
- Il1b, Il6, Nos1, Tnf (PMID 31532279)
- Esr1, Pgr (PMID 11748029)
- Maoa, Maob (PMID 28463726)
- Mki67, Pcna (PMID 17219426)
- Cat (PMID 15696052)
- Cyp3a23-3a1 (PMID 10959800)
- Dmbt1 (PMID 15564322)
- Gsta3 (PMID 8706011)
- Slc1a3 (PMID 19453300)
- Slc6a3 (PMID 16451217)
- Sod2 (PMID 21966433)

Tamoxifen results in decreased activity of protein:
- Abcb1a, Abcb1b, Abcb4 (PMID 12202523)
- Casp3, Mapk1, Mapk3 (PMID 17901229)
- Cat, Gpx1, Sod1 (PMID 31532279)
- Gsta1, Gsta2 (PMID 8706011)
- Kcnd3 (PMID 25231973)
- Mmp9 (PMID 15696052)

Tamoxifen results in increased activity of protein:
- Alpl, Casp3, Got1, Gpt (PMID 31532279)
- Noa1 (PMID 17283165)
- Oxtr (PMID 12834913)

Tamoxifen results in increased expression of protein modified form:
- Add3, Jun, Map2k1, Stat3 (PMID 17901229)

Tamoxifen results in decreased expression of protein modified form:
- Jun, Map2k1, Mapk1, Mapk3 (PMID 17901229)

Tamoxifen binds to protein:
- Esr1, Esr2 (PMID 19913605)
- Ar (PMID 14565775)

Tamoxifen results in decreased secretion of protein:
- Fshb, Lhb (PMID 27395752)
- Gh1 (PMID 1350760)

Tamoxifen affects the expression of mRNA:
- Comt (PMID 28463726)

Tamoxifen affects the expression of protein:
- Comt (PMID 28463726)

Tamoxifen analog results in increased expression of mRNA:
- Cyp2b2 (PMID 9744569)

Tamoxifen metabolite binds to protein:
- Esr1 (PMID 16790557)

Tamoxifen metabolite results in decreased expression of mRNA:
- Gsta1 (PMID 9744569)

Tamoxifen results in increased expression of protein alternative form:
- Pdyn (PMID 7895668)

Tamoxifen results in decreased expression of:
- Sod2 (PMID 17901229)

Tamoxifen results in increased mutagenesis of gene:
- Tp53 (PMID 8033108)

Interactions in context:
- [Bexarotene co-treated with Tamoxifen] results in decreased expression of A1BG mRNA (PMID 17630414)
- Tamoxifen affects the reaction [ABCB1 protein results in increased secretion of Doxorubicin] (PMID 15937726)
- Tamoxifen inhibits the reaction [Doxorubicin affects the activity of ABCB1 protein] (PMID 15937726)
- [Tamoxifen co-treated with Bexarotene] results in increased expression of ACAA1 mRNA (PMID 17630414)
- [Tamoxifen co-treated with Bexarotene] results in increased expression of ACAT1 mRNA (PMID 17630414)
- [Tamoxifen co-treated with Bexarotene] results in increased expression of ACOT1 mRNA (PMID 17630414)
- [Bexarotene co-treated with Tamoxifen] results in increased expression of ADIG mRNA (PMID 17630414)
- gallium nitrate inhibits the reaction [Tamoxifen results in decreased expression of ALB protein] (PMID 16837906)
- zinc chloride inhibits the reaction [Tamoxifen results in increased activity of ALPL protein] (PMID 31532279)
- [Bexarotene co-treated with Tamoxifen] results in decreased expression of ANXA3 mRNA (PMID 17630414)
- [Bexarotene co-treated with Tamoxifen] results in increased expression of AQP7 mRNA (PMID 17630414)
- [Bexarotene co-treated with Tamoxifen] results in decreased expression of ASCL1 mRNA (PMID 17630414)
- Tamoxifen inhibits the reaction [Doxorubicin affects the activity of ATP2A1 protein] (PMID 15937726)
- [Bexarotene co-treated with Tamoxifen] results in increased expression of BBS2 mRNA (PMID 17630414)
- [BCL2 co-treated with Tamoxifen] results in increased expression of FASL protein (PMID 15606891)
- [BCL2 co-treated with Tamoxifen] results in increased phosphorylation of JUN protein (PMID 15606891)
- [Tamoxifen results in increased expression of MIR16-2 mRNA] which results in decreased expression of BCL2 protein (PMID 17343880)
- Tamoxifen results in decreased expression of and results in decreased cleavage of BDNF mRNA (PMID 37392961)
- [Bexarotene co-treated with Tamoxifen] results in decreased expression of BMP2 mRNA (PMID 17630414)
- [Bexarotene co-treated with Tamoxifen] results in decreased expression of C1QB mRNA (PMID 17630414)
- [Bexarotene co-treated with Tamoxifen] results in increased expression of CACNA2D3 mRNA (PMID 17630414)
- Tamoxifen inhibits the reaction [CALM1 protein binds to NOS1 protein] (PMID 17098364)
- Tamoxifen inhibits the reaction [Estradiol results in increased activity of CASP3 protein] (PMID 15545282)
- zinc chloride inhibits the reaction [Tamoxifen results in increased activity of CASP3 protein] (PMID 31532279)
- zinc chloride inhibits the reaction [Tamoxifen results in decreased activity of CAT protein] (PMID 31532279)
- Tamoxifen inhibits the reaction [lipopolysaccharide, E. coli O26-B6 results in increased expression of CCL2 mRNA] (PMID 25305410)
- [Bexarotene co-treated with Tamoxifen] results in decreased expression of CD48 mRNA (PMID 17630414)
- [Bexarotene co-treated with Tamoxifen] results in decreased expression of CD5L mRNA (PMID 17630414)
- [Bexarotene co-treated with Tamoxifen] results in decreased expression of CD68 mRNA (PMID 17630414)
- [Tamoxifen co-treated with Bexarotene] results in increased expression of CES2 mRNA (PMID 17630414)
- [Bexarotene co-treated with Tamoxifen] results in decreased expression of CFD mRNA (PMID 17630414)
- [Bexarotene co-treated with Tamoxifen] results in increased expression of CIMAP1B mRNA (PMID 17630414)
- Tamoxifen inhibits the reaction [Estradiol results in increased activity of CKB protein] (PMID 17029789)
- Tamoxifen inhibits the reaction [amitraz affects the expression of COMT mRNA] (PMID 28463726)
- Tamoxifen inhibits the reaction [amitraz affects the expression of COMT protein] (PMID 28463726)
- [Bexarotene co-treated with Tamoxifen] results in decreased expression of CPA1 mRNA (PMID 17630414)
- [Bexarotene co-treated with Tamoxifen] results in increased expression of CPT1B mRNA (PMID 17630414)
- [Bexarotene co-treated with Tamoxifen] results in decreased expression of CSF1R mRNA (PMID 17630414)
- [Bexarotene co-treated with Tamoxifen] results in decreased expression of CXCL1 mRNA (PMID 17630414)
- Tamoxifen inhibits the reaction [lipopolysaccharide, E. coli O26-B6 results in increased expression of CXCL2 mRNA] (PMID 25305410)
- [Bexarotene co-treated with Tamoxifen] results in increased expression of CYP17A1 mRNA (PMID 17630414)
- Tamoxifen inhibits the reaction [beta-Naphthoflavone results in increased activity of CYP1A1 protein] (PMID 12628514)
- CYP1A2 protein results in increased hydroxylation of Tamoxifen (PMID 15587933)
- [Bexarotene co-treated with Tamoxifen] results in increased expression of CYP26A1 mRNA (PMID 17630414)
- [Bexarotene co-treated with Tamoxifen] results in increased expression of CYP2A1 mRNA (PMID 17630414)
- Tamoxifen promotes the reaction [testosterone enanthate results in increased expression of CYP2C11 protein] (PMID 8573203)
- [Tamoxifen co-treated with Bexarotene] results in decreased expression of CYP2T1 mRNA (PMID 17630414)
- [Bexarotene co-treated with Tamoxifen] results in increased expression of CYP3A11 mRNA (PMID 17630414)
- CYP3A2 protein results in increased hydroxylation of Tamoxifen (PMID 15587933)
- Tamoxifen promotes the reaction [testosterone enanthate results in increased expression of CYP3A2 protein] (PMID 8573203)
- CYP3A23-3A1 protein results in increased hydroxylation of Tamoxifen (PMID 15587933)
- [Bexarotene co-treated with Tamoxifen] results in decreased expression of CYP8B1 mRNA (PMID 17630414)
- Tamoxifen inhibits the reaction [amitraz results in increased expression of DBH mRNA] (PMID 28463726)
- Tamoxifen inhibits the reaction [amitraz results in increased expression of DBH protein] (PMID 28463726)
- [Tamoxifen results in increased expression of MIR17 mRNA] which results in decreased expression of E2F1 protein (PMID 17343880)
- [Tamoxifen results in increased expression of MIR92A1 mRNA] which results in decreased expression of E2F1 protein (PMID 17343880)
- [Bexarotene co-treated with Tamoxifen] results in decreased expression of EGR1 mRNA (PMID 17630414)
- [Tamoxifen co-treated with Bexarotene] results in increased expression of EHHADH mRNA (PMID 17630414)
- [Bexarotene co-treated with Tamoxifen] results in increased expression of ELOVL6 mRNA (PMID 17630414)
- Tamoxifen inhibits the reaction [Estradiol promotes the reaction [ESR1 protein binds to NCOA1 protein]] (PMID 19460436)
- [Estradiol co-treated with Tamoxifen] results in increased expression of ESR2 protein (PMID 19460436)
- Tamoxifen inhibits the reaction [16 alpha-iodoestradiol binds to ESR2 protein] (PMID 9048584)
- Tamoxifen inhibits the reaction [ESR2 protein binds to H19 gene] (PMID 19683557)
- Tamoxifen inhibits the reaction [ESR2 protein binds to NCOA1 protein] (PMID 19460436)
- Tamoxifen inhibits the reaction [Estradiol binds to ESR2 protein alternative form] (PMID 9492041)
- Tamoxifen inhibits the reaction [Estradiol results in increased activity of ESR2 protein] (PMID 8650195)
- [Tamoxifen co-treated with Bexarotene] results in decreased expression of FABP2 mRNA (PMID 17630414)
- [Bexarotene co-treated with Tamoxifen] results in increased expression of FABP3 mRNA (PMID 17630414)
- [Tamoxifen co-treated with Bexarotene] results in increased expression of FADS2 mRNA (PMID 17630414)
- Tamoxifen inhibits the reaction [Estradiol results in increased expression of FASLG protein] (PMID 15545282)
- [Tamoxifen co-treated with Bexarotene] results in increased expression of FASN mRNA (PMID 17630414)
- [Bexarotene co-treated with Tamoxifen] results in decreased expression of FCGR2B mRNA (PMID 17630414)
- [Bexarotene co-treated with Tamoxifen] results in decreased expression of FCGR3 mRNA (PMID 17630414)
- [Bexarotene co-treated with Tamoxifen] results in decreased expression of FCNA mRNA (PMID 17630414)
- Tamoxifen inhibits the reaction [Estradiol results in decreased expression of FHL1 mRNA] (PMID 20149813)
- [Bexarotene co-treated with Tamoxifen] results in decreased expression of GAS6 mRNA (PMID 17630414)
- Tamoxifen promotes the reaction [SST protein results in decreased secretion of GH1 protein] (PMID 1350760)
- Tamoxifen inhibits the reaction [Estradiol affects the expression of GJA1 mRNA] (PMID 20004189)
- [Diethylnitrosamine co-treated with Tamoxifen] results in decreased expression of GJB1 protein (PMID 1973356)
- [Ethylnitrosourea co-treated with Tamoxifen] results in decreased expression of GJB1 protein (PMID 1973356)
- zinc chloride inhibits the reaction [Tamoxifen results in increased activity of GOT1 protein] (PMID 31532279)
- [Bexarotene co-treated with Tamoxifen] results in increased expression of GPD2 mRNA (PMID 17630414)
- [Bexarotene co-treated with Tamoxifen] results in increased expression of GPM6A mRNA (PMID 17630414)
- zinc chloride inhibits the reaction [Tamoxifen results in increased activity of GPT protein] (PMID 31532279)
- zinc chloride inhibits the reaction [Tamoxifen results in decreased activity of GPX1 protein] (PMID 31532279)
- [Bexarotene co-treated with Tamoxifen] results in decreased expression of IFITM1 mRNA (PMID 17630414)
- [Tamoxifen co-treated with Bexarotene] results in increased expression of IGFBP2 mRNA (PMID 17630414)
- [Bexarotene co-treated with Tamoxifen] results in decreased expression of IGFBP3 mRNA (PMID 17630414)
- [Bexarotene co-treated with Tamoxifen] results in decreased expression of IGFBP7 mRNA (PMID 17630414)
- Fulvestrant inhibits the reaction [Tamoxifen inhibits the reaction [lipopolysaccharide, E. coli O26-B6 results in increased expression of IL1B mRNA]] (PMID 25305410)
- Tamoxifen inhibits the reaction [lipopolysaccharide, E. coli O26-B6 results in increased expression of IL1B mRNA] (PMID 25305410)
- Tamoxifen inhibits the reaction [lipopolysaccharide, E. coli O26-B6 results in increased secretion of IL1B protein] (PMID 25305410)
- zinc chloride inhibits the reaction [Tamoxifen results in increased expression of IL1B protein] (PMID 31532279)
- Tamoxifen inhibits the reaction [Lipopolysaccharides results in increased secretion of IL6 protein] (PMID 15953991)
- zinc chloride inhibits the reaction [Tamoxifen results in increased expression of IL6 protein] (PMID 31532279)
- [Tamoxifen co-treated with Bexarotene] results in increased expression of IRS3 mRNA (PMID 17630414)
- [Bexarotene co-treated with Tamoxifen] results in decreased expression of KCNMA1 mRNA (PMID 17630414)
- [Bexarotene co-treated with Tamoxifen] results in decreased expression of LIFR mRNA (PMID 17630414)
- [Bexarotene co-treated with Tamoxifen] results in decreased expression of LRG1 mRNA (PMID 17630414)
- [Ethinyl Estradiol co-treated with Tamoxifen] results in increased expression of LTF protein (PMID 24487097)
- Tamoxifen inhibits the reaction [amitraz results in decreased expression of MAOA mRNA] (PMID 28463726)
- Tamoxifen inhibits the reaction [amitraz results in decreased expression of MAOA protein] (PMID 28463726)
- Tamoxifen inhibits the reaction [amitraz results in decreased expression of MAOB mRNA] (PMID 28463726)
- Tamoxifen inhibits the reaction [amitraz results in decreased expression of MAOB protein] (PMID 28463726)
- Tamoxifen inhibits the reaction [Estradiol results in increased activity of MAPK1 protein] (PMID 16713447)
- Tamoxifen inhibits the reaction [Estradiol results in increased activity of MAPK3 protein] (PMID 16713447)
- [Bexarotene co-treated with Tamoxifen] results in decreased expression of MGP mRNA (PMID 17630414)
- [Tamoxifen results in increased expression of MIR106A mRNA] which results in decreased expression of RB1 protein (PMID 17343880)
- [Tamoxifen results in increased expression of MIR34A mRNA] which results in decreased expression of NOTCH1 protein (PMID 17343880)
- [Bexarotene co-treated with Tamoxifen] results in decreased expression of MRC1 mRNA (PMID 17630414)
- [Bexarotene co-treated with Tamoxifen] results in increased expression of NIM1K mRNA (PMID 17630414)
- [Tamoxifen results in increased abundance of Calcium] which results in increased activity of NOA1 protein (PMID 17283165)
- [Tamoxifen results in increased activity of NOA1 protein] which results in decreased activity of OXCT1 protein (PMID 17283165)
- [Tamoxifen results in increased activity of NOA1 protein] which results in increased abundance of Peroxynitrous Acid (PMID 17283165)
- [Bexarotene co-treated with Tamoxifen] results in increased expression of NOL3 mRNA (PMID 17630414)
- Tamoxifen binds to and results in decreased activity of NOS1 protein (PMID 17098364)
- zinc chloride inhibits the reaction [Tamoxifen results in increased expression of NOS1 protein] (PMID 31532279)
- Tamoxifen inhibits the reaction [Estradiol results in decreased expression of PDYN mRNA] (PMID 7895668)
- [Bexarotene co-treated with Tamoxifen] results in increased expression of PEX11A mRNA (PMID 17630414)
- [Estradiol co-treated with Tamoxifen] results in increased expression of PGR protein (PMID 19460436)
- Tamoxifen inhibits the reaction [Estradiol results in increased expression of PGR mRNA] (PMID 12834913, 19460436)
- [Bexarotene co-treated with Tamoxifen] results in increased expression of PKIB mRNA (PMID 17630414)
- Tamoxifen inhibits the reaction [Estradiol results in increased expression of PRL mRNA] (PMID 7306549)
- Tamoxifen inhibits the reaction [Estradiol results in increased expression of PRL protein] (PMID 7306549)
- [Bexarotene co-treated with Tamoxifen] results in decreased expression of PRLR mRNA (PMID 17630414)
- [Bexarotene co-treated with Tamoxifen] results in decreased expression of PROM1 mRNA (PMID 17630414)
- [Bexarotene co-treated with Tamoxifen] results in increased expression of PRR15 mRNA (PMID 17630414)
- gallium nitrate inhibits the reaction [Tamoxifen results in decreased expression of PTH protein] (PMID 16837906)
- [Bexarotene co-treated with Tamoxifen] results in decreased expression of RT1-BA mRNA (PMID 17630414)
- [Bexarotene co-treated with Tamoxifen] results in decreased expression of RT1-DA mRNA (PMID 17630414)
- [Bexarotene co-treated with Tamoxifen] results in decreased expression of RT1-DB1 mRNA (PMID 17630414)
- [Bexarotene co-treated with Tamoxifen] results in increased expression of SAH mRNA (PMID 17630414)
- [Tamoxifen co-treated with Bexarotene] results in increased expression of SCD1 mRNA (PMID 17630414)
- Tamoxifen inhibits the reaction [Manganese results in decreased expression of SLC1A3 mRNA] (PMID 19453300)
- Tamoxifen inhibits the reaction [Manganese results in decreased expression of SLC1A3 protein] (PMID 19453300)
- Tamoxifen inhibits the reaction [Estradiol results in increased activity of SOD1 protein] (PMID 21966433)
- zinc chloride inhibits the reaction [Tamoxifen results in decreased activity of SOD1 protein] (PMID 31532279)
- Tamoxifen inhibits the reaction [Estradiol results in increased activity of SOD2 protein] (PMID 21966433)
- Tamoxifen inhibits the reaction [SOD2 protein affects the abundance of Superoxides] (PMID 17901229)
- [Bexarotene co-treated with Tamoxifen] results in increased expression of SORL1 mRNA (PMID 17630414)
- [Bexarotene co-treated with Tamoxifen] results in increased expression of SPINK1 mRNA (PMID 17630414)
- [Bexarotene co-treated with Tamoxifen] results in increased expression of SPMIP11 mRNA (PMID 17630414)
- Tamoxifen inhibits the reaction [allyl alcohol results in increased expression of TGFB1 mRNA] (PMID 18564211)
- Tamoxifen inhibits the reaction [allyl alcohol results in increased expression of TGFBR1 mRNA] (PMID 18564211)
- Tamoxifen inhibits the reaction [amitraz results in increased expression of TH mRNA] (PMID 28463726)
- Tamoxifen inhibits the reaction [amitraz results in increased expression of TH protein] (PMID 28463726)
- Tamoxifen inhibits the reaction [amitraz results in increased expression of THP2 mRNA] (PMID 28463726)
- Fulvestrant inhibits the reaction [Tamoxifen inhibits the reaction [lipopolysaccharide, E. coli O26-B6 results in increased expression of TNF mRNA]] (PMID 25305410)
- Tamoxifen inhibits the reaction [lipopolysaccharide, E. coli O26-B6 results in increased expression of TNF mRNA] (PMID 25305410)
